SynGO synapse annotation of Cplx1
GO-CAM causal activity model. Organism: Mus musculus.
Rationale: Postsynaptic knock-down (KD) of Complexin-1 and -2 (shRNA stereotactic in vivo injection into CA1 region of the hippocampus) blocks LTP (Fig. 1 F), indicating that Complexin plays a role in postsynaptic membrane fusion events underlying the exocytosis of AMPA receptors during LTP. NMDA-Receptor mediated LTD is unaffected by postsynaptic Complexin KD (Fig. 1 H). Block of LTP can be rescued by expression of a shRNA-resitant full-length Complexin-1 variant (Fig. 1 G). Basal synaptic transmission is not affected by postsynaptic Complexin KD in slices (Fig.2) and cultures (Fig 4B), indicating that Complexin only regulates AMPA-Receptor exocytosis.. Experimental description: Stereotaxic injections of lentiviruses were made into the CA1 region of P18-22 C57BL/6 mice ...

Annotated activities:
1. activity of Cplx1 [RNAi, cell-based assay, patch-clamp recording: PMID 22284181]
   part of: regulation of exocytic insertion of neurotransmitter receptor to postsynaptic membrane (occurs in glutamatergic synapse (part of hippocampal formation)) [PMID 22284181]
2. activity of Cplx1 [RNAi, cell-based assay, patch-clamp recording: PMID 22284181]
   part of: regulation of exocytic insertion of neurotransmitter receptor to postsynaptic membrane (occurs in Schaffer collateral - CA1 synapse) [PMID 22284181]

Gene products: Cplx1